ap1g1 (ZFIN:ZDB-GENE-030131-3187)
Organism: Danio rerio
Type: Gene Ontology causal activity model

Annotated activities:
- ap1g1 acts causally upstream of or within axis elongation [genetic interaction: PMID 28372831]
- ap1g1 acts causally upstream of or within vasculature development [genetic interaction: PMID 28372831]
- ap1g1 acts causally upstream of or within central nervous system development [genetic interaction: PMID 28372831]
- ap1g1 acts causally upstream of or within pectoral fin development [mutant phenotype: PMID 24206846]